Regulated operon: ywqF
Organism: Bacillus subtilis 168
Source: DBTBS 4.1

Genes
Genes Synonyms Direction Genome position Function COG ID
ywqF
- 3729488..3730810 COG1004M

Operon evidence: Genome analysis
Reference: Presecan E, et al. (1997), Genbank Z92952

Promoters

No Data

Terminator

Terminator sequence Absolute position Position from stop codon Free energy [kcal/mol] Downstream of
AGAAAGGCTGGTTGCGCACCAGTCTTTTTTTCATCTATT
     >>>>>>>     <<<<<<<
3729457..3729475
13..31
-10.3
ywqF
